Pathway figure: Signaling pathways and receptors involved in uveal melanoma (UM) and cutaneous melanoma (CM)
Paper: Uveal Versus Cutaneous Melanoma; Same Origin, Very Distinct Tumor Types. Monique K. van der Kooij, et al. Cancers (Basel). 2019 Jun;11(6):845. PMC6627906, Figure 1
Text mining of the figure suggests these Homo sapiens genes: IGF1, HGF, CXCL12, IGF1R, CXCR4, GNAQ, GNA11, PTEN, BRAF, MTOR

Caption: Signaling pathways and receptors involved in uveal melanoma (UM) and cutaneous melanoma (CM). Three main signaling pathways affected in UM and/or CM patients are depicted. G protein-coupled receptor (GPCR) with its Guanine nucleotide-binding proteins: the first is the Guanine nucleotide binding protein (GNAQ) and subunit alpha-11 (GNA11), which downstream activate Phospholipase C (PLC) and Protein Kinase C (PKC). The second is the mitogen-activated protein kinase (MAPK) signaling pathway, consisting of BRAF-MEK1/2-ERK1/2. Finally, there is the PI3K/Akt/mTOR pathway, which can be influenced by both RAS (from the MAPK signaling pathway) and phosphatase and tensin homolog (PTEN). The previously described chemokine receptors and their influence on the signaling pathways are added: C-X-C chemokine receptor 4 (CXCR4), with its C-X-C Motif Chemokine Ligand 12 (CXCL12), tyrosine-protein kinase Met (c-Met) and its ligand Hepatocyte Growth Factor (HGF), and Insulin-like Growth Factor-1 Receptor (IGF-1R), with Insulin-like Growth Factor-1 (IGF-1). In the nucleus, the ERK1/2 stimulates transcription factors, while both histone deacetylase (HDAC) and mechanistic target of rapamycin (mTOR) inhibit the formation of Reactive Oxygen Species (ROS). Figure was created with BioRender.com.
